A human gene variant entry

## Variations
mutations; OmimVar: 604325

## Networks
PI3K signaling (nt06530)

## Diseases
Autosomal dominant intellectual developmental disorder (H00773)

Name of this variant: PPP2R2B mutation
KEGG variant 5521v1, Homo sapiens
Type: Gain of function
Gene: PPP2R2B  protein phosphatase 2 regulatory subunit Bbeta

## References
O'Hearn EE et al. Neuropathology and Cellular Pathogenesis of Spinocerebellar Ataxia Type 12. Mov Disord 30:1813-1824 (2015) PMID:26340331
